CNOT8: pathway-derived functional interactions
Reactome functional interaction network. Organism: Homo sapiens.

CNOT8 acts on [catalysis] EIF4A1, EIF4A2, EIF4A3, EIF4B, EIF4E, EIF4G1, PABPC1, PAIP1.
CNOT8 is functionally linked, without direction, to [same complex, shared input] BTG2, ZFP36L2.
CNOT8 is functionally linked, without direction, to [same complex] CNOT1, CNOT10, CNOT11, CNOT2, CNOT3, CNOT4, CNOT6, CNOT6L, CNOT9, TNKS1BP1.